# LIPID-DEPENDENT_PHYTATE_BIOSYNTHESIS_II_P3)

Organism: Arabidopsis thaliana
Source: PlantGSEA

lipid-dependent phytate biosynthesis II (via Ins(1,3,4)P3)

Genes (5):
- IPK1 (inositol-pentakisphosphate 2-kinase 1)
- IPK2a (inositol polyphosphate kinase 2 alpha)
- AT4G33770 (Inositol 1,3,4-trisphosphate 5/6-kinase family protein)
- ITPK1 (Inositol 1,3,4-trisphosphate 5/6-kinase family protein)
- IPK2BETA (inositol polyphosphate kinase 2 beta)

Collection: other
